MNXR192853: reaction in the MetaNetX namespace

Reaction: a reduced two electron carrier + 2 ATP + hydroxylamine + H2O = 2 ADP + NH4(+) + Acceptor + 2 phosphate
Not balanced or not checked.

The same reaction in each source database:
- MetaCyc RXN-21083: ammonium + an oxidized electron carrier + 2 ADP + 2 phosphate + H+ <= hydroxylamine + a reduced two electron carrier + 2 ATP + H2O
